One subsystem of Swainston2016 - Reconstruction of human metabolic network (Recon 2.2) (BioModels MODEL1603150001), a genome-scale metabolic model of Homo sapiens: 106 reactions and 29 genes (part 3 of 3).

98. Vesicular transport
   oleate [lysosome] => oleate [endoplasmic reticulum]
   Evidence: PMID 11023036, 12739169, 12856180, 12883891, 1554704, 18021224, 4553030, 793184, 8725559, 8781017

99. Vesicular transport
   oleate [lysosome] <=> oleate [cytoplasm]
   Evidence: PMID 11023036, 12739169, 12856180, 12883891, 1554704, 18021224, 4553030, 793184, 8725559, 8781017

100. Vesicular transport
   palmitoleate [cytoplasm] => palmitoleate [lysosome]
   Evidence: PMID 11023036, 12739169, 12856180, 12883891, 1554704, 18021224, 4553030, 793184, 8725559, 8781017

101. Vesicular transport
   alpha-linolenate [cytoplasm] => alpha-linolenate [lysosome]
   Evidence: PMID 11023036, 12739169, 12856180, 12883891, 1554704, 18021224, 4553030, 793184, 8725559, 8781017

102. Vesicular transport
   alpha-linolenate [lysosome] => alpha-linolenate [endoplasmic reticulum]
   Evidence: PMID 11023036, 12739169, 12856180, 12883891, 1554704, 18021224, 4553030, 793184, 8725559, 8781017

103. Vesicular transport
   all-cis-icosa-8,11,14-trienoate [cytoplasm] => all-cis-icosa-8,11,14-trienoate [lysosome]
   Evidence: PMID 11023036, 12739169, 12856180, 12883891, 1554704, 18021224, 4553030, 793184, 8725559, 8781017

104. Vesicular transport
   all-cis-icosa-8,11,14-trienoate [lysosome] => all-cis-icosa-8,11,14-trienoate [endoplasmic reticulum]
   Evidence: PMID 11023036, 12739169, 12856180, 12883891, 1554704, 18021224, 4553030, 793184, 8725559, 8781017

105. Transport of L-Carnosine by hPT3 or hPT4 peptide transporter.
   carnosine [lysosome] => carnosine [cytoplasm]
   Genes: SLC15A3 or SLC15A4
   Evidence: PMID 12905028, 12905028, 16289537, 17681807
   Note: hPT3 (human peptide transporter 3) transports histidine and di-peptides from the lysosomes into the cytosol. Co-transports proton, expressed in lung, thymus, spleen and faintly in brain, placenta, liver, adrenal gland and heart (PMID: 12905028). hPT4 expressed in brain, placenta and retina. Transports carnosine and histidine in a proton symport mechanism. (PMID: 12905028).

106. Transport of L-Histidine by hPT3 or hPT4 peptide transporters.
   H+ [lysosome] + L-histidine [lysosome] => H+ [cytoplasm] + L-histidine [cytoplasm]
   Genes: SLC15A3 or SLC15A4
   Evidence: PMID 12905028, 12905028, 16289537, 17681807
   Note: hPT3 (human peptide transporter 3) transports histidine and di-peptides from the lysosomes into the cytosol. Co-transports proton, expressed in lung, thymus, spleen and faintly in brain, placenta, liver, adrenal gland and heart (PMID: 12905028). hPT4 expressed in brain, placenta and retina. Transports carnosine and histidine in a proton symport mechanism. (PMID: 12905028)

Subsystem: Transport, lysosomal